Caption: Scheme of permeability pathways in the inner mitochondrial membrane (IMM) and their relationship to metabolism. Components of the TCA cycle appear at thetop with emphasis on those substrates and reactions that generate NADH for complex I of the electron transport chain (ETC; in center of diagram of IMM). Components in the IMM are described from left to right. The various substrate transporters (STs) are responsible for substrate transport into the matrix. The Pi transporter uses the H+ gradient to provide Pi for ATP production. The F1F0ATPase uses the oxidatively produced H+ gradient to phosphorylate ADP. FCCP uncouples the ETC from oxidative phosphorylation by facilitating H+ influx. The ETC uses NADH in complex I and FADH2 in complex II (SDH) to reduce O2 and extrude H+, establishing the mitochondrial electrochemical potential, Δp = ΔpH + Δψ. The adenine nucleotide transporter (ANT) exchanges ADP and ATP across the IMM. The high-conductance mitochondrial permeability transition (mPT) is permeable to molecules up to 1500 D. The low-conductance Ca2+-activated pathway (bold) described in this paper is permeable to H+ and maybe other ions. The Ca2+uniporter (Ca2+Uni) is the Ca2+ channel of the IMM. The Na+/Ca2+ exchanger (NCE) is a normal pathway for mitochondrial Ca2+ extrusion that together with the uniporter can lead to Ca2+ cycling. The permeable outer mitochondrial membrane (OMM) contains large-conductance porin channels that may contribute to mPT formation at points of apposition between the IMM and OMM. Glu, Glutamate; Asp, aspartate; aKG, α-ketoglutarate; AAT, aspartate amino transferase;Fum, fumarate; Succ, succinate;SDH, succinate dehydrogenase; GDH, glutamate dehydrogenase.
Paper: Dual Responses of CNS Mitochondria to Elevated Calcium. Nickolay Brustovetsky, et al. J Neurosci. 2000 Jan 1;20(1):103-113. PMC6774103, F9
Pathway figure: Scheme of permeability pathways in the inner mitochondrial membrane (IMM) and their relationship to metabolism
